NFE2L3 as a Novel Biomarker Associated With IL-2/STAT5/NLRP3 Signaling Pathway in Malignant Pleural Mesothelioma and Other Cancers
NFE2L3 as a Novel Biomarker Associated With IL-2/STAT5/NLRP3 Signaling Pathway in Malignant Pleural Mesothelioma and Other Cancers. Zhen Wang, et al. Front Genet. 2022;13:805256. PMC9158472, F6

The potential interactions across NFE2L3, IL-2R, STAT5, NLRP3, Th2 cell and tumor cells in the tumor microenvironment (TME).

Candidate Homo sapiens genes, from OCR of the figure and alias matching: NLRP3, NFE2L3, IL4, IL5, IL10, IL13
